4-hydroxy-2-nonenal-[Cys-Gly] conjugate (cpd30779) in ModelSEED biochemistry

formula C14H26N2O5S, charge 0, mass 334.43; SMILES CCCCCC(O)C(CC=O)SC[C@H]([NH3+])C(=O)NCC(=O)[O-]; InChIKey LQTWZQSULMRBEE-UNXYVOJBSA-N

Synonyms: S-(4-hydroxy-nonenal-3-yl)-L-cysteinylglycine

MetaCyc CPD-14705

Formed in:
- H2O + 4-hydroxy-2-nonenal-glutathione conjugate <=> L-Glutamate + 4-hydroxy-2-nonenal-[Cys-Gly] conjugate (rxn37745, EC 3.4.19.9)
Consumed in:
- H2O + 4-hydroxy-2-nonenal-[Cys-Gly] conjugate <=> Glycine + 4-hydroxy-2-nonenal-[L-Cys] conjugate (rxn37746, EC 3.4.11.2)